Histone Deacetylase Inhibitor-Induced Autophagy in Tumor Cells: Implications for p53
Histone Deacetylase Inhibitor-Induced Autophagy in Tumor Cells: Implications for p53. Maria Mrakovcic, et al. Int J Mol Sci. 2017 Sep;18(9):1883. PMC5618532, F2a

Illustration showing presumed mechanisms mediating SAHA-induced autophagy and its regulation in the absence of p53. (A) Transcription-dependent upregulation of regulatory autophagic or pro-apoptotic gene and protein expression is blocked in the nucleus. p63 and p73 might be able to compensate for p53 in the regulation of autophagy and to a lesser extent in apoptosis; (B) Cytoplasmic p53 protein loss, however, primarily induces autophagy, while apoptosis is disabled. The absence of p53 protein counteracts its suppressive function and could induce autophagic cell death by preventing Beclin-1 degradation and/or reactivating the AMPK-mTOR-ULK1 signaling pathway. Possibly, p63 and/or p73 could contribute to the regulation of autophagy in the cytoplasm. Dashed line with arrowhead, deacetylating activity of HDAC; Line with arrowhead (HDACi SAHA), activity of SAHA preventing deacetylation; Fork symbols, transcriptional or enzymatic inhibition by indicated proteins; Arrowlines, transcriptional or enzymatic upregulation or activation by indicated proteins, respectively; Double arrow, major pathway activity.

Text mining of the figure suggests these Homo sapiens genes: PRKAB1, PRKAG3, PRKAA1, PRKAB2, PRKAG2, PRKAG1, BAX, PRKAA2, SIRT1, SIRT2, SIRT5, SIRT4, SIRT3, HDAC8, HDAC3, HDAC1, HDAC2, HDAC4, HDAC6, HDAC5, SIRT7, SIRT6, MTOR, TP73, DRAM1, HDAC11, HDAC7, HDAC10, BCL2, HDAC9, ULK1, TSC2, BBC3
